Pathway: tRNA-queuosine biosynthesis
Organism: Chromobacterium violaceum (strain ATCC 12472 / DSM 30191 / JCM 1249 / CCUG 213 / NBRC 12614 / NCIMB 9131 / NCTC 9757 / MK)

Class: tRNA modification

Member: S-adenosylmethionine:tRNA ribosyltransferase-isomerase, gene queA (CV_0988), UniProt Q7NZD4, EC 2.4.99.17
  7-aminomethyl-7-carbaguanosine(34) in tRNA + S-adenosyl-L-methionine = epoxyqueuosine(34) in tRNA + adenine + L-methionine + 2 H(+) [RHEA:32155]
  Location: Cytoplasm
  Evidence for the pathway: by sequence model
Member: NADPH-dependent 7-cyano-7-deazaguanine reductase, gene queF (CV_3750), UniProt Q7NRN0, EC 1.7.1.13
  7-aminomethyl-7-carbaguanine + 2 NADP(+) = 7-cyano-7-carbaguanine + 2 NADPH + 3 H(+) [RHEA:13409]
  Location: Cytoplasm
  Evidence for the pathway: by sequence model
Member: Queuine tRNA-ribosyltransferase, gene tgt (CV_1347), UniProt Q7NYC7, EC 2.4.2.29
  7-aminomethyl-7-carbaguanine + guanosine(34) in tRNA = 7-aminomethyl-7-carbaguanosine(34) in tRNA + guanine [RHEA:24104]
  Cofactors: Zn(2+)
  Function: Catalyzes the base-exchange of a guanine (G) residue with the queuine precursor 7-aminomethyl-7-deazaguanine (PreQ1) at position 34 (anticodon wobble position) in tRNAs with GU(N) anticodons (tRNA-Asp, -Asn, -His and -Tyr). Catalysis occurs through a double-displacement mechanism. The nucleophile active site attacks the C1' of nucleotide 34 to detach the guanine base from the RNA, forming a covalent enzyme-RNA intermediate. The proton acceptor active site deprotonates the incoming PreQ1, allowing a nucleophilic attack on the C1' of the ribose to form the product. After dissociation, two additional enzymatic reactions on the tRNA convert PreQ1 to queuine (Q), resulting in the hypermodified nucleoside queuosine (7-(((4,5-cis-dihydroxy-2-cyclopenten-1-yl)amino)methyl)-7-deazaguanosine).
  Evidence for the pathway: by sequence model
